# phoP (Transcriptional regulatory protein PhoP, phoP, UniProt P23836)

Organism: Escherichia coli K-12

## Function
Member of the two-component regulatory system PhoP/PhoQ involved in adaptation to low Mg(2+) environments and the control of acid resistance genes. In low periplasmic Mg(2+), PhoQ phosphorylates PhoP, resulting in the expression of PhoP-activated genes (PAG) and repression of PhoP-repressed genes (PRG). In high periplasmic Mg(2+), PhoQ dephosphorylates phospho-PhoP, resulting in the repression of PAG and may lead to expression of some PRG (By similarity). Mediates magnesium influx to the cytosol by activation of MgtA. Promotes expression of the two-component regulatory system rstA/rstB and transcription of the hemL, mgrB, nagA, slyB, vboR and yrbL genes.

## Reactions it takes part in
phoP + PhoQ sensory histidine kinase - phosphorylated => PhoP-Phosphorylated DNA-binding transcriptional dual regulator + Sensor protein PhoQ